Genetic Profiling of Glucocorticoid (NR3C1) and Mineralocorticoid (NR3C2) Receptor Polymorphisms before Starting Therapy with Androgen Receptor Inhibitors: A Study of a Patient Who Developed Toxic Myocarditis after Enzalutamide Treatment
Genetic Profiling of Glucocorticoid (NR3C1) and Mineralocorticoid (NR3C2) Receptor Polymorphisms before Starting Therapy with Androgen Receptor Inhibitors: A Study of a Patient Who Developed Toxic Myocarditis after Enzalutamide Treatment. Manuel Morales, et al. Biomedicines. 2022 Jun;10(6):1271. PMC9220762, F3

GR, MR and AR signaling pathways in non-epithelial cells. (A) Balanced transcriptional activation signaling pathways with normal receptors. (B) Increased activation of the MR signaling pathway with expression of MR rs5522 and GR rs143711342/rs56149945. (C) Pathological effects of AR inhibition by enzalutamide on the MR signaling pathway in cells expressing MR rs5522 and GR rs143711342/rs56149945.
